MNXR191364: D-glucose-6-phosphate:F420 1-oxidoreductase

Reaction: 6-phospho-D-glucono-1,5-lactone + 1,5-dihydrocoenzyme F420 = D-glucose 6-phosphate + coenzyme gamma-F420-2
Mass and charge balanced.
Compounds:
- 6-phospho-D-glucono-1,5-lactone (MNXM1104491; chebi:57955), C6H9O9P, charge -2, SMILES O=C1O[C@H](COP(=O)([O-])[O-])[C@@H](O)[C@H](O)[C@H]1O
- 1,5-dihydrocoenzyme F420 (MNXM1370084; chebi:15823), C29H38N5O18P, charge 0, SMILES C[C@H](OP(=O)(O)OC[C@@H](O)[C@@H](O)[C@@H](O)CN1C2=C(C=CC(O)=C2)CC2=C1NC(=O)NC2=O)C(=O)N[C@@H](CCC(=O)N[C@@H](CCC(=O)O)C(=O)O)C(=O)O
- D-glucose 6-phosphate (MNXM1364111; chebi:61548), C6H11O9P, charge -2, SMILES O=P([O-])([O-])OC[C@H]1OC(O)[C@H](O)[C@@H](O)[C@@H]1O
- coenzyme gamma-F420-2 (MNXM1364225; chebi:16848), C29H36N5O18P, charge 0, SMILES C[C@H](OP(=O)(O)OC[C@@H](O)[C@@H](O)[C@@H](O)CN1C2=CC(O)=CC=C2C=C2C(=O)NC(=O)N=C21)C(=O)N[C@@H](CCC(=O)N[C@@H](CCC(=O)O)C(=O)O)C(=O)O
EC numbers: 1.1.98.2 (glucose-6-phosphate dehydrogenase (coenzyme-F420))

The same reaction in each source database:
- KEGG R09550 (D-glucose-6-phosphate:F420 1-oxidoreductase): D-Glucose 6-phosphate + Coenzyme F420 <=> D-Glucono-1,5-lactone 6-phosphate + Reduced coenzyme F420
